Organism: Helicobacter pylori (strain DSM 105292 / G27)

Sub-pathway: D-alanine from L-alanine
Step 1 of 1: Alanine racemase, gene alr (HPG27_890), UniProt B5Z7U5, EC 5.1.1.1
  L-alanine = D-alanine [RHEA:20249]
  Cofactors: pyridoxal 5'-phosphate
  Function: Catalyzes the interconversion of L-alanine and D-alanine. May also act on other amino acids.
  Evidence for the pathway: by sequence model

Pathway: D-alanine biosynthesis (amino-acid biosynthesis) in Helicobacter pylori (strain DSM 105292 / G27).
